MNXR164514: reaction in the MetaNetX namespace

Reaction: a [2-Cys peroxiredoxin] with reduced L-cysteine residues (MNXM1089817) + a hydroperoxy-fatty-acyl-[lipid] (MNXM730048) = an alcohol (MNXM730846) + a [2-Cys peroxiredoxin] with hydroxylated L-cysteine (MNXM743745)
Not balanced or not checked.
Compounds:
- a [2-Cys peroxiredoxin] with reduced L-cysteine residues (MNXM1089817; metacycM:Reduced-Cys2-Peroxiredoxins), C10H14N4O4S2*4, charge 0, SMILES [*]N[C@@H](CS)C(=O)N[C@@H]([*])C(=O)N[C@@H]([*])C(=O)N[C@@H](CS)C([*])=O
- a hydroperoxy-fatty-acyl-[lipid] (MNXM730048; metacycM:A-LIPID-HYDROPEROXIDE), H4O2*, charge 0, SMILES [H]OO[*]([H])([H])[H]
- an alcohol (MNXM730846; metacycM:Alcohols), H4O*, charge 0, SMILES [H]O[*]([H])([H])[H]
- a [2-Cys peroxiredoxin] with hydroxylated L-cysteine (MNXM743745; metacycM:2Cys-Peroxiredoxins-With-HydroxyCys), C10H14N4O5S2*4, charge 0, SMILES [*]N[C@@H](CSO)C(=O)N[C@@H]([*])C(=O)N[C@@H]([*])C(=O)N[C@@H](CS)C([*])=O

The same reaction in each source database:
- MetaCyc RXN-19953: a [2-Cys peroxiredoxin] with reduced L-cysteine residues + an organic hydroperoxide => a [2-Cys peroxiredoxin] with hydroxylated L-cysteine + an alcohol
